Organisms with evidence: Castellaniella denitrificans, Roseovarius nubinhibens ISM, Desulfonispora thiosulfatigenes, Paracoccus denitrificans, Rhodococcus opacus, Fructilactobacillus sanfranciscensis, Clostridium acetobutylicum, Escherichia coli str. K-12 substr. MG1655, Mycoplasmoides pneumoniae M129, Chlamydomonas reinhardtii, Thermotoga maritima, Salmonella enterica subsp. enterica serovar Typhimurium str. LT2, Clostridium kluyveri, Methanosarcina thermophila
Source: MetaCyc

Steps:
1. sulfoacetaldehyde + phosphate => H+ + acetyl phosphate + sulfite (EC 2.3.3.15)
   enzyme: sulfoacetaldehyde acetyltransferase, gene not recorded (protein sulfoacetaldehyde acetyltransferase subunit); cofactors: thiamine diphosphate, Mg2+
   enzyme: sulfoacetaldehyde acetyltransferase, gene not recorded (protein sulfoacetaldehyde acetyltransferase subunit)
   enzyme: sulfoacetaldehyde acetyltransferase [Castellaniella denitrificans], encoded by xsc (Q84H44); cofactors: Mg2+, thiamine diphosphate
   enzyme: sulfoacetaldehyde acetyltransferase [Roseovarius nubinhibens], encoded by xsc (ISM_10690)
   enzyme: sulfoacetaldehyde acetyltransferase [Desulfonispora thiosulfatigenes], encoded by xsc (Q93PS3); located in cytosol
   enzyme: sulfoacetaldehyde acetyltransferase [Paracoccus denitrificans], encoded by xsc
   enzyme: sulfoacetaldehyde acetyltransferase [Rhodococcus opacus], encoded by xsc; located in cytosol
2. acetyl phosphate + coenzyme A <=> phosphate + acetyl-CoA (EC 2.3.1.8)
   enzyme: phosphotransacetylase [Lactobacillus sanfranciscensis], encoded by pta (Q9F1X6)
   enzyme: phosphotransacetylase [Clostridium acetobutylicum], encoded by pta (CA_C1742); activated by K+, ammonium; inhibited by Na+
   enzyme: phosphate acetyltransferase [Escherichia coli], encoded by pta (b2297); activated by phosphoenolpyruvate, pyruvate; inhibited by NADH (noncompetitive), pyruvate, NADPH (noncompetitive), phosphoenolpyruvate, ATP (noncompetitive), ADP (noncompetitive); located in cytosol
   enzyme: phosphotransacetylase, gene not recorded; cofactors: K+; inhibited by phosphate, Na+, sulfate, arsenate
   enzyme: phosphate acetyltransferase [Mycoplasma pneumoniae], encoded by pta (MPN_428); located in cytosol
   enzyme: phosphotransacetylase, gene not recorded
   enzyme: phosphate acetyltransferase [Paracoccus denitrificans], encoded by pta (P39197)
   enzyme: phosphate acetyltransferase, gene not recorded
   enzyme: phosphate acetyltransferase [Roseovarius nubinhibens], encoded by pta (A3SR26)
   enzyme: phosphate acetyltransferase [Escherichia coli], encoded by eutD (b2458); activated by pyruvate; located in cytosol
   enzyme: phosphate acetyltransferase [Chlamydomonas reinhardtii], encoded by PAT2 (A8IZZ9); located in chloroplast
   enzyme: phosphate acetyltransferase [Thermotoga maritima], encoded by pta (TM_1130); activated by Mg2+, ammonium chloride; inhibited by ammonium sulfate; located in cytosol
   enzyme: phosphate acetyltransferase [Salmonella enterica], encoded by pduL (STM2047)
   enzyme: phosphate acetyltransferase [Clostridium kluyveri], encoded by pta (A5N801)
   enzyme: phosphate acetyltransferase [Methanosarcina thermophila], encoded by pta; located in plasma membrane

Genes (5): xsc, pta, eutD, PAT2, pduL

This is the pathway sulfoacetaldehyde degradation I

Identifier: PWY-1281
Pathway class: Sulfoacetaldehyde Degradation
Part of: superpathway of taurine degradation; superpathway of sulfolactate degradation
Expected taxonomic range: Bacteria
Key reactions: sulfoacetaldehyde acetyltransferase
